Organism: Homo sapiens
Source: HGNC, mainclass

Members (5):
SCAMP1, SCAMP2, SCAMP3, SCAMP4, SCAMP5

Category: Secretory carrier membrane proteins